# Ethchlorvynol
KEGG compound C07833

Properties:
* Formula: C7H9ClO
* Exact mass: 144.0342
* Mol weight: 144.60

Comment:
* Same as: D00704

Cross-references:
* CAS: 113-18-8
* PubChem: 10035
* ChEBI: 4882
* NIKKAJI: J5.130F
